A biochemical reaction

## Equation
Cyclohexane-1-carboxylate + 2 Reduced ferredoxin + Oxygen + 2 H+ <=> trans-4-Hydroxycyclohexanecarboxylate + 2 Oxidized ferredoxin + H2O

## Compounds
H2O (C00001, H2O)
Oxygen (C00007, O2)
H+ (C00080, H)
Reduced ferredoxin (C00138)
Oxidized ferredoxin (C00139)
trans-4-Hydroxycyclohexanecarboxylate (C04404, C7H12O3)
Cyclohexane-1-carboxylate (C09822, C7H12O2)

The reaction described above: cyclohexane-1-carboxylate,ferredoxin:oxygen oxidoreductase (4-trans-hydroxylating)
KEGG reaction R13327

## Enzymes
cyclohexane-1-carboxylate 4-trans-hydroxylase (EC 1.14.15.40)

## Orthologs
3-phenylpropionate/trans-cinnamate dioxygenase ferredoxin reductase component (hcaD, K00529): E. coli hcaD
ferredoxin, 2Fe-2S (fdx, K04755): E. coli fdx
cyclohexane-1-carboxylate 4-trans-hydroxylase (chcAa, K27672)
